Organism: Homo sapiens
Specific function: May be involved in actively transporting phosphate into cells via Na(+) cotransport in the renal brush border membrane. Probably mediates 70-80% of the apical influx.

Gene Ontology:
Biological process: sodium ion transport; response to lead ion; bone remodeling; response to magnesium ion; phosphate ion homeostasis; response to cadmium ion; response to mercury ion
Cellular component: integral to plasma membrane; basolateral plasma membrane; brush border membrane
Molecular function: sodium-dependent phosphate transmembrane transporter activity; symporter activity

Protein: Sodium-dependent phosphate transport protein 2A (gene SLC34A1, UniProt Q06495, HMDBP11867, locus 5q35); also called Sodium-phosphate transport protein 2A, Na(+)-dependent phosphate cotransporter 2A, NaPi-3, Sodium/phosphate cotransporter 2A, Solute carrier family 34 member 1, Na(+)/Pi cotransporter 2A, NaPi-2a